N-methylserotonin (Homo sapiens): relations recorded in Recon X
These relations were computed from reaction records, so a cited paper may support only one of the underlying steps.

N-methylserotonin is produced from S-adenosyl-L-methionine; serotonin(1+).